MNXR181070: alcohol dehydrogenase [NAD(P)+]

Reaction: H(+) (MNXM1) + NADPH (MNXM738702) + (11R)-dihydroartemisinic aldehyde (MNXM9378) = NADP(+) (MNXM5) + (2E,6E)-farnesol (MNXM727075)
Mass and charge balanced.
Compounds:
- H(+) (MNXM1; mnx:PROTON), H, charge 1, SMILES [H+]
- NADPH (MNXM738702; chebi:57783), C21H26N7O17P3, charge -4, SMILES NC(=O)C1=CN([C@@H]2O[C@H](COP(=O)([O-])OP(=O)([O-])OC[C@H]3O[C@@H](N4C=NC5=C4N=CN=C5N)[C@H](OP(=O)([O-])[O-])[C@@H]3O)[C@@H](O)[C@H]2O)C=CC1
- (11R)-dihydroartemisinic aldehyde (MNXM9378; chebi:64691), C15H24O, charge 0, SMILES CC1=C[C@H]2[C@@H](CC1)[C@H](C)CC[C@H]2[C@@H](C)C=O
- NADP(+) (MNXM5; chebi:58349), C21H25N7O17P3, charge -3, SMILES NC(=O)C1=CC=C[N+]([C@@H]2O[C@H](COP(=O)([O-])OP(=O)([O-])OC[C@H]3O[C@@H](N4C=NC5=C4N=CN=C5N)[C@H](OP(=O)([O-])[O-])[C@@H]3O)[C@@H](O)[C@H]2O)=C1
- (2E,6E)-farnesol (MNXM727075; chebi:16619), C15H26O, charge 0, SMILES CC(C)=CCC/C(C)=C/CC/C(C)=C/CO
EC numbers: 1.1.1.71 (alcohol dehydrogenase [NAD(P)(+)])

The same reaction in each source database:
- ModelSEED rxn35734 (alcohol dehydrogenase [NAD(P)+]; ALCOHOL-DEHYDROGENASE-NADP+-RXN.c.metaexp.2-TRANS6-TRANS-FARNESOL_CPD-7558_NADP_NADPH; alcohol dehydrogenase [NAD(P)]; alcohol:NAD(P)+ oxidoreductase; aldehyde reductase (NADPH/NADH); retinal reductase): NADP + 2-trans,6-trans-Farnesol = NADPH + H+ + (11R)-dihydroartemisinic aldehyde
